Left side:
- N(6)-[(R)-lipoyl]-L-lysyl-[lipoyl-carrier protein]: GENERIC:10502; reactive part N(6)-[(R)-lipoyl]-L-lysine residue (CHEBI:83099)
- D-xylulose 5-phosphate [D-xylulose 5-phosphate(2−)]: CHEBI:57737; formula C5H9O8P, charge -2; SMILES O=C(CO)[C@@H](O)[C@H](O)COP(=O)([O-])[O-]
Right side:
- N(6)-{(R)-S(8)-glycoloyldihydrolipoyl}-L-lysyl-[lipoyl-carrier protein]: GENERIC:20674; reactive part N(8)-[(R)-S(8)-(glycoloyl)dihydrolipoyl]-L-lysine residue (CHEBI:234580)
- D-glyceraldehyde 3-phosphate [D-glyceraldehyde 3-phosphate(2−)]: CHEBI:59776; formula C3H5O6P, charge -2; SMILES O=C[C@H](O)COP(=O)([O-])[O-]
Reaction SMILES (left to right): *N[C@@H](CCCCNC(=O)CCCC[C@@H]1CCSS1)C(*)=O.O=C(CO)[C@@H](O)[C@H](O)COP(=O)([O-])[O-]>>*N[C@@H](CCCCNC(=O)CCCC[C@@H](S)CCSC(=O)CO)C(*)=O.[H]C(=O)[C@H](O)COP(=O)([O-])[O-]
Status: approved, chemically balanced.

Literature: PMID:22586110

These participants make up RHEA:85859: N(6)-[(R)-lipoyl]-L-lysyl-[lipoyl-carrier protein] + D-xylulose 5-phosphate = N(6)-{(R)-S(8)-glycoloyldihydrolipoyl}-L-lysyl-[lipoyl-carrier protein] + D-glyceraldehyde 3-phosphate
Cross-references: MetaCyc RXN-24606; KEGG R13513
Comment: RHEA:85859 part of RHEA:85527
